ZIC5 (Homo sapiens): relations recorded in Comparative Toxicogenomics Database
This database curates links between chemicals and genes. Its gene-to-gene pairs are inferred by rule, often only because both genes are linked to the same chemical, so the cited papers may not show a direct effect.

ZIC5 has its expression controlled by NOG [PMID 27188386].
ZIC5 is affected by 17beta-estradiol [PMID 23019147, 31614463]; Resveratrol [PMID 23557933]; Silver [PMID 26014281]; aflatoxin B1 [PMID 27153756]; all-trans-retinoic acid [PMID 21934132, 33167477]; benzo[a]pyrene [PMID 27901495]; caffeine [PMID 35688186]; dorsomorphin [PMID 27188386]; mercury dibromide [PMID 26272509, 27188386]; methylmercury chloride [PMID 28001369]; p-chloromercuribenzoic acid [PMID 26272509, 27188386]; paracetamol [PMID 29067470]; phenylmercury acetate [PMID 26272509, 27188386]; trichostatin A [PMID 24935251]; valproic acid [PMID 21427059, 24896083, 26272509, 27188386, 28001369, 29154799].